Dnm1l (MGI:MGI:1921256)
Organism: Mus musculus
Type: Gene Ontology causal activity model

Annotated activities:
- Dnm1l acts causally upstream of or within mitochondrion organization [GO_REF:0000008, PMID 28063983]
- Dnm1l acts causally upstream of or within regulation of gene expression [PMID 28063983]
- Dnm1l acts causally upstream of or within mitocytosis [PMID 34048705]
- Dnm1l acts causally upstream of or within protein localization to mitochondrion (primary input Mief1) [PMID 24515348]
- Dnm1l acts causally upstream of or within mitochondrial fission [GO_REF:0000008]
- Dnm1l acts causally upstream of or within mitochondrial fission (occurs in fibroblast) [PMID 22493254]
- Dnm1l acts causally upstream of or within regulation of ubiquitin protein ligase activity [PMID 28063983]
- Dnm1l acts causally upstream of or within calcium ion transport [PMID 28063983]
- Dnm1l has protein binding; input Prkn [PMID 28063983]
Other statements:
- Dnm1l (located in cytoplasm) [GO_REF:0000008]
- Dnm1l (located in cytoplasm) [PMID 23798729]
- Dnm1l (located in microtubule cytoskeleton (existence starts and ends during interphase)) [PMID 23798729]
- Dnm1l (located in mitochondrial outer membrane) [PMID 21149567]
- Dnm1l (located in mitochondrion) [PMID 24515348]
- Dnm1l (located in mitochondrion) [PMID 34048705]